# Prednylidene (INN)
KEGG drug D07230

[Properties]
- Formula: C22H28O5
- Exact mass: 372.1937
- Mol weight: 372.45

[Efficacy]
- Anti-inflammatory, Glucocorticoid receptor agonist

[Targets]
- NR3C1 (GR)

[Pathways of the targets]
- Neuroactive ligand-receptor interaction (hsa04080)

[Class]
- Anti-inflammatory
- DG01955  Corticosteroid
- DG02068  Glucocorticoid

[Classification]
- Anatomical Therapeutic Chemical (ATC) classification > H SYSTEMIC HORMONAL PREPARATIONS, EXCL. SEX HORMONES AND INSULINS > H02 CORTICOSTEROIDS FOR SYSTEMIC USE > H02A CORTICOSTEROIDS FOR SYSTEMIC USE, PLAIN > H02AB Glucocorticoids > H02AB11 Prednylidene
- Drug groups > Anti-inflammatory > DG01955  Corticosteroid > DG02068  Glucocorticoid
- Target-based classification of drugs > Nuclear receptors > Estrogen like receptors > 3-Ketosteroid receptor > NR3C1 (GR)

[Comment]
- ATC code: H02AB11

[Cross-references]
- CAS: 599-33-7
- PubChem: 51091568
- LigandBox: D07230
- J-GLOBAL: J6.795D
